Pathway: protoporphyrin-IX biosynthesis
Organism: Escherichia coli (strain ATCC 8739 / DSM 1576 / NBRC 3972 / NCIMB 8545 / WDCM 00012 / Crooks)

Class: Porphyrin-containing compound metabolism

Sub-pathway: 5-aminolevulinate from L-glutamyl-tRNA(Glu)
Step 1 of 2: Glutamyl-tRNA reductase, gene hemA (EcolC_2416), UniProt B1IU83, EC 1.2.1.70
  (S)-4-amino-5-oxopentanoate + tRNA(Glu) + NADP(+) = L-glutamyl-tRNA(Glu) + NADPH + H(+) [RHEA:12344]
  Evidence for the pathway: by sequence model
Step 2 of 2: Glutamate-1-semialdehyde 2,1-aminomutase, gene hemL (EcolC_3505), UniProt B1IQI6, EC 5.4.3.8
  (S)-4-amino-5-oxopentanoate = 5-aminolevulinate [RHEA:14265]
  Cofactors: pyridoxal 5'-phosphate
  Location: Cytoplasm
  Evidence for the pathway: by sequence model

Sub-pathway: coproporphyrinogen-III from 5-aminolevulinate
Step 4 of 4: Uroporphyrinogen decarboxylase, gene hemE (EcolC_4028), UniProt B1IUQ0, EC 4.1.1.37
  uroporphyrinogen III + 4 H(+) = coproporphyrinogen III + 4 CO2 [RHEA:19865]
  Location: Cytoplasm
  Evidence for the pathway: by sequence model

Sub-pathway: protoporphyrinogen-IX from coproporphyrinogen-III (O2 route)
Step 1 of 1: Oxygen-dependent coproporphyrinogen-III oxidase, gene hemF (EcolC_1243), UniProt B1IWM6, EC 1.3.3.3
  coproporphyrinogen III + O2 + 2 H(+) = protoporphyrinogen IX + 2 CO2 + 2 H2O [RHEA:18257]
  Cofactors: Mn(2+)
  Location: Cytoplasm
  Function: Involved in the heme biosynthesis. Catalyzes the aerobic oxidative decarboxylation of propionate groups of rings A and B of coproporphyrinogen-III to yield the vinyl groups in protoporphyrinogen-IX.
  Evidence for the pathway: by sequence model
